Organism: Syntrophomonas wolfei subsp. wolfei (strain DSM 2245B / Goettingen)

Sub-pathway: L-tryptophan from chorismate
Step 2 of 5: Anthranilate phosphoribosyltransferase, gene trpD (Swol_0358), UniProt Q0B006, EC 2.4.2.18
  N-(5-phospho-beta-D-ribosyl)anthranilate + diphosphate = 5-phospho-alpha-D-ribose 1-diphosphate + anthranilate [RHEA:11768]
  Cofactors: Mg(2+)
  Function: Catalyzes the transfer of the phosphoribosyl group of 5-phosphorylribose-1-pyrophosphate (PRPP) to anthranilate to yield N-(5'-phosphoribosyl)-anthranilate (PRA).
  Evidence for the pathway: by sequence model
Step 3 of 5: N-(5'-phosphoribosyl)anthranilate isomerase, gene trpF (Swol_0360), UniProt Q0B004, EC 5.3.1.24
  N-(5-phospho-beta-D-ribosyl)anthranilate = 1-(2-carboxyphenylamino)-1-deoxy-D-ribulose 5-phosphate [RHEA:21540]
  Evidence for the pathway: by sequence model
Step 5 of 5: Tryptophan synthase alpha chain, gene trpA (Swol_0362), UniProt Q0B002, EC 4.2.1.20
  (1S,2R)-1-C-(indol-3-yl)glycerol 3-phosphate + L-serine = D-glyceraldehyde 3-phosphate + L-tryptophan + H2O [RHEA:10532]
  Evidence for the pathway: by sequence model

Pathway: L-tryptophan biosynthesis (amino-acid biosynthesis) in Syntrophomonas wolfei subsp. wolfei (strain DSM 2245B / Goettingen).
